MNXR195749: S-adenosyl-L-methionine:5,8,13,13a-tetrahydrocolumbamine 2-O-methyltransferase

Reaction: S-adenosyl-L-homocysteine + H(+) + (S)-tetrahydropalmatine = (S)-tetrahydrocolumbamine + S-adenosyl-L-methionine
Mass and charge balanced.
Compounds:
- S-adenosyl-L-homocysteine (MNXM1102167; chebi:57856), C14H20N6O5S, charge 0, SMILES NC1=NC=NC2=C1N=CN2[C@@H]1O[C@H](CSCC[C@H]([NH3+])C(=O)[O-])[C@@H](O)[C@H]1O
- H(+) (MNXM1; mnx:PROTON), H, charge 1, SMILES [H+]
- (S)-tetrahydropalmatine (MNXM3369; chebi:16563), C21H25NO4, charge 0, SMILES COC1=CC2=C(C=C1OC)[C@@H]1CC3=CC=C(OC)C(OC)=C3CN1CC2
- (S)-tetrahydrocolumbamine (MNXM1303; chebi:17772), C20H23NO4, charge 0, SMILES COC1=CC2=C(C=C1O)[C@@H]1CC3=C(CN1CC2)C(OC)=C(OC)C=C3
- S-adenosyl-L-methionine (MNXM1363767; chebi:59789), C15H23N6O5S, charge 1, SMILES C[S+](CC[C@H]([NH3+])C(=O)[O-])C[C@H]1O[C@@H](N2C=NC3=C2N=CN=C3N)[C@H](O)[C@@H]1O
EC numbers: 2.1.1.89 (tetrahydrocolumbamine 2-O-methyltransferase)

The same reaction in each source database:
- KEGG R04077 (S-adenosyl-L-methionine:5,8,13,13a-tetrahydrocolumbamine 2-O-methyltransferase): S-Adenosyl-L-methionine + Isocorypalmine <=> S-Adenosyl-L-homocysteine + Tetrahydropalmatine
- MetaCyc 2.1.1.89-RXN: S-adenosyl-L-methionine + (S)-tetrahydrocolumbamine => H+ + S-adenosyl-L-homocysteine + (S)-tetrahydropalmatine
- Rhea 22536: (S)-tetrahydrocolumbamine + S-adenosyl-L-methionine = (S)-tetrahydropalmatine + S-adenosyl-L-homocysteine + H(+)
- ModelSEED rxn02857 (S-Adenosyl-L-methionine:5,8,13,13a-tetrahydrocolumbamine 2-O-methyltransferase; 2-O-methyltransferase; R04077; S-Adenosyl-L-methionine:5,8,13,13a-tetrahydrocolumbamine; S-adenosyl-L-methionine:5,8,13,13a-tetrahydrocolumbamine 2-O-methyltransferase; tetrahydrocolumbamine 2-O-methyltransferase; tetrahydrocolumbamine methyltransferase): S-Adenosyl-L-methionine + Isocorypalmine = S-Adenosyl-homocysteine + H+ + Tetrahydropalmatine
